Pathway figure: Schematic diagram
Paper: An exosome-inspired docetaxel prodrug nanoplatform for potent STING activation and synergistic chemoimmunotherapy. Xinying Wang, et al. Asian J Pharm Sci. 2026 Apr;21(2). PMC13089015, S1
Candidate Homo sapiens genes, from OCR of the figure and alias matching: STING1, CGAS, ADAM11, CCL22, GNAS, TNF, IL6, IFNB1, LMNA, TBK1

Caption: Schematic diagram. DTX-SS-PA and STING agonist MSA-2 were co-loaded into polymeric micelles to form a nanocore, which is subsequently encapsulated with a 4T1 cancer cell-derived EM to construct the biomimetic nanomedicine EMMDs. The resulting EMMDs effectively activate the STING pathway and synergize with chemotherapy to achieve potent chemoimmunotherapeutic effects against cancer
